# pyruvate:ferredoxin 2-oxidoreductase (CoA-acetylating)
KEGG reaction R01196

Equation
2 Reduced ferredoxin + Acetyl-CoA + CO2 + 2 H+ <=> 2 Oxidized ferredoxin + Pyruvate + CoA

Compounds
- CoA (C00010, C21H36N7O16P3S)
- CO2 (C00011, CO2)
- Pyruvate (C00022, C3H4O3)
- Acetyl-CoA (C00024, C23H38N7O17P3S)
- H+ (C00080, H)
- Reduced ferredoxin (C00138)
- Oxidized ferredoxin (C00139)

Substrate-product pairs
- CoA / Acetyl-CoA (RC00004)
- Pyruvate / Acetyl-CoA (RC02742)

Pathways
- Glycolysis / Gluconeogenesis (map00010)
- Citrate cycle (TCA cycle) (map00020)
- Pyruvate metabolism (map00620)
- Butanoate metabolism (map00650)
- Methane metabolism (map00680)
- Other carbon fixation pathways (map00720)
- Metabolic pathways (map01100)
- Biosynthesis of secondary metabolites (map01110)
- Microbial metabolism in diverse environments (map01120)
- Carbon metabolism (map01200)
- 2-Oxocarboxylic acid metabolism (map01210)

Modules
- Reductive citrate cycle (Arnon-Buchanan cycle) (M00173)
- Pyruvate oxidation, pyruvate => acetyl-CoA (M00307)
- Dicarboxylate-hydroxybutyrate cycle (M00374)
- Incomplete reductive citrate cycle, acetyl-CoA => oxoglutarate (M00620)

Enzymes
- pyruvate synthase (ferredoxin) (EC 1.2.7.1)
- 2-oxoacid oxidoreductase (ferredoxin) (EC 1.2.7.11)

Orthologs
- pyruvate ferredoxin oxidoreductase alpha subunit (porA, K00169)
- pyruvate ferredoxin oxidoreductase beta subunit (porB, K00170)
- pyruvate ferredoxin oxidoreductase delta subunit (porD, K00171)
- pyruvate ferredoxin oxidoreductase gamma subunit (porC, porG, K00172)
- 2-oxoglutarate/2-oxoacid ferredoxin oxidoreductase subunit alpha (korA, oorA, K00174)
- 2-oxoglutarate/2-oxoacid ferredoxin oxidoreductase subunit beta (korB, oorB, K00175)
- 2-oxoisovalerate/pyruvate ferredoxin oxidoreductase gamma subunit (vorG, porG, K00189)
- pyruvate-ferredoxin/flavodoxin oxidoreductase (por, nifJ, K03737): E. coli ydbK

Cross-references
- RHEA: 12768 44143
